Pathway figure: Interaction between ER and NFKB in breast cancer
Paper: Targeting the NFκB Signaling Pathways for Breast Cancer Prevention and Therapy. Wei Wang, et al. Curr Med Chem. 2015;22(2):264-289. PMC6690202, F3
Automatic matches of the figure's words to Homo sapiens gene names (unchecked): AKT1, AKT2, AKT3, PIK3R4, PIK3CA, PRDM1, EZH2, FOXO3, PIK3CB, NFKB2, PIK3R5, PIK3CG, NFKB1, RELA, PIK3CD, PIK3R6, PIK3R3, REL, RELB

Caption: (a) Mutual transrepression of the ER and NFκB in mammary epithelial tissue. NFκB can inhibit the estrogen receptor (ER) in different ways. The activation of Akt inhibits the activity of FOXO3A, which plays an important role in the synthesis of the ER. Consequently, blocking FOXO3A activity leads to a reduction in the transcription of the ER. Another mechanism by which NFκB can inhibit the ER is by stimulating the activity of the enhancer of zeste homolog 2 (EZH2), which then inhibits the ER. Finally, NFκB (RelB) can also inhibit ER transcription by upregulating Blimp1. (b) The ER represses NFκB by blocking its nuclear translocation by increasing the transcription of the cytoplasmic NFκB subunit. ER signaling can activate the PI3K signaling pathway, leading to cytoplasmic accumulation of NFκB while inhibiting its nuclear translocation. Another mechanism by which the ER inhibits NFκB activity is by preventing it from binding to DNA.
